Regulator: hsa-miR-23a-5p
Type: microRNA
Organism: Homo sapiens
Identifier: URS00005070A9_9606

Targets:
1. hsa-miR-23a-5p (microRNA) represses the expression of CXCL8 by post transcriptional regulation. PMID 26314966